A KEGG ortholog group

Diseases:
  Schizophrenia (H01649)

Functional classification:
  KEGG Orthology (KO) > Brite Hierarchies > Protein families: genetic information processing > Chromosome and associated proteins
  KEGG Orthology (KO) > Brite Hierarchies > Protein families: signaling and cellular processes > Cilium and associated proteins
  Chromosome and associated proteins > Eukaryotic type > Centrosome formation proteins > Pericentriolar materials (PCM) > Centriolar satellite
  Cilium and associated proteins > Primary cilia and associated proteins > Other primary cilia associated proteins

The ortholog described above: disrupted in schizophrenia 1 protein
KEGG ortholog K16534
Symbol: DISC1

Genes in model organisms:
  Homo sapiens (human): DISC1
  Mus musculus (house mouse): Disc1
  Rattus norvegicus (rat): Disc1
  Danio rerio (zebrafish): disc1

References:
  Porteous DJ et al. The genetics and biology of DISC1--an emerging role in psychosis and cognition. Biol Psychiatry 60:123-31 (2006) doi:10.1016/j.biopsych.2006.04.008
  Shimizu S et al. DISC1-kendrin interaction is involved in centrosomal microtubule network formation. Biochem Biophys Res Commun 377:1051-6 (2008) doi:10.1016/j.bbrc.2008.10.100
